Loss of drebrin
Key event 2078, AOP-Wiki

Level of organisation: Cellular
Cell type: neuron
Organ: brain
Component: process postsynaptic actin cytoskeleton organization (GO:0098974), object drebrin (PR:000006296), action decreased
Component: process dendritic spine morphogenesis (GO:0060997), object actin cytoskeleton (GO:0015629), action decreased
Component: process regulation of actin-dependent ATPase activity (GO:1904621), object actin cytoskeleton (GO:0015629), action increased
Upstream events: Increased, Intracellular Calcium overload; Binding of agonist, Ionotropic glutamate receptors
Downstream events: Synaptic dysfunction; Abnormality, dendritic spine morphology; Impairment, Learning and memory
Taxa (evidence): Human, rat, mouse (high)
Life stages: During brain development, adulthood and aging (high)
Sex: Unspecific (high)

Part of:
- Neuron defect induced early behavioral change (AOP 471, as key event)
- Binding of chemicals to ionotropic glutamate receptors leads to impairment of learning and memory via loss of drebrin from dendritic spines of neurons (AOP 475, as key event)

How it works:
Glutamate induces the translocation of drebrin from dendritic spines to dendritic shafts, as reported in mature cultured rodent neurons and human iPS-derived neurons (Sekino et al. 2006; Mizui et al.2014; Lin et al. 2023). This "drebrin exodus" is a physiological process occurring at the initiation of synaptic plasticity, observed immediately after excitatory postsynapses receive electrical or chemical stimulation that induces long-term potentiation (LTP) or long-term depression (LTD) .
NMDA-induced excitotoxicity leads to the degradation of drebrin in mature cultured neurons from rodent hippocampus and cortex. This process is triggered by calcium influx and mediated by calpain activity.
Drebrin is an evolutionarily conserved actin-binding protein localized in dendritic spines. Overexpression of drebrin A in neurons enlarges dendritic spines and reduces spine motility, whereas down-regulation of drebrin A decreases the density and width of dendritic spines and inhibits the synaptic clustering of NMDA receptors (NMDARs).
Drebrin stabilizes actin filaments and plays a pivotal role in dendritic spine morphogenesis (Hayashi and Shirao, 1999; Takahashi et al., 2003; Takahashi et al., 2006).
During the initial stages of synaptic plasticity (either LTP or LTD), Ca²⁺ influx through NMDA receptors triggers the translocation of drebrin from dendritic spines (Sekino et al., 2006).
Moreover, prolonged NMDA-induced excitotoxicity results in calpain-mediated degradation of drebrin both in vitro and in vivo.

How it is measured or detected:
Loss of drebrin from dendritic spines can be detected by immunocytochemistry, ELISA or or Western blotting in cultured human and rodent neurons and brain tissues (Counts et al., 2006; Ishizuka et al., 2014).
The twenty-one-day primary cultured neurons were prepared using frozen stock of dissociated hippocampal neurons (Koganezawa et al, 2023; Hanamura et al 2019). In brief, cells were cultured in multi well microplates with defined medium. Using cryopreservednhippocampal neurons reduces animal use.
For enzyme-linked immunoassay, after the incubation of chemicals the extracts of neurons were quantified using ELISA kit for drebrin (ALzMEd, Inc.),
For immunocytochemistry, the cultured neurons were incubated with chemicals for 1 hour. After fixation, cultured neurons were immunostained with anti-drebrin and anti-MAP2 antibodies. The cluster density of drebrin along the dendrites was automatically quantified using high content analysis instruments (Hanamura et al, 2019, Mitsuoka et al, 2019).

Taxonomic applicability:
This KE applies to mammals of both sexes, during neuronal development at any life stage (both immature and adult nervous system).

References:
Chronological order : newest first
Yamazaki H, Koganezawa N, Yokoo H, Sekino Y, Shirao T. Super-resolution imaging reveals the relationship between CaMKIIβ and drebrin within dendritic spines. Neurosci Res. 2024 Feb;199:30-35. doi: 10.1016/j.neures.2023.08.002. Epub 2023 Sep 1. PMID: 37659612.
Kajita Y, Kojima N, Shirao T. A lack of drebrin causes olfactory impairment. Brain Behav. 2024 Jan;14(1):e3354. doi: 10.1002/brb3.3354. PMID: 38376048; PMCID: PMC10757890.
Song L, Chen H, Qiao D, Zhang B, Guo F, Zhang Y, Wang C, Li S, Cui H. ZIP9 mediates the effects of DHT on learning, memory and hippocampal synaptic plasticity of male Tfm and APP/PS1 mice. Front Endocrinol (Lausanne). 2023 May 25;14:1139874. doi: 10.3389/fendo.2023.1139874. PMID: 37305050; PMCID: PMC10248430.
Lin W, Shiomoto S, Yamada S, Watanabe H, Kawashima Y, Eguchi Y, Muramatsu K, Sekino Y. Dendritic spine formation and synapse maturation in transcription factor-induced human iPSC-derived neurons. iScience. 2023 Feb 27;26(4):106285. doi: 10.1016/j.isci.2023.106285. Erratum in: iScience. 2023 Jul 20;26(8):107423. doi: 10.1016/j.isci.2023.107423. PMID: 37034988; PMCID: PMC10073939.
Koganezawa, N., Roppongi, R.T.,Sekino, Y., Tsutsui, I., Higa, A.,Shirao, T. Easy and Reproducible Low-Density Primary Culture using Frozen Stock of Embryonic Hippocampal Neurons. J. Vis. Exp. (191), e64872, doi:10.3791/64872 (2023).
Mitsuoka T, Hanamura K, Koganezawa N, Kikura-Hanajiri R, Sekino Y, Shirao T. “Assessment of NMDA receptor inhibition of phencyclidine analogues using a high-throughput drebrin immunocytochemical assay” J Pharmacol Toxicol Methods 2019 May 10:106583. doi: 10.1016/j.vascn.2019.106583.
Hanamura K, Koganezawa N, Kamiyama K, Tanaka N, Oka T, Yamamura M, Sekino Y, Shirao T. “High-content imaging analysis for detecting the loss of drebrin clusters along dendrites in cultured hippocampal neurons.” J Pharmacol Toxicol Methods. 2018 Sep - Oct;99:106607. doi: 10.1016/j.vascn.2019.106607.
Yamazaki H, Sasagawa Y, Yamamoto H, Bito H, Shirao T. CaMKIIβ is localized in dendritic spines as both drebrin-dependent and drebrin-independent pools. J Neurochem. 2018 Jul;146(2):145-159. doi: 10.1111/jnc.14449. Epub 2018 Jun 11. PMID: 29675826; PMCID: PMC6099455.
Cho C, MacDonald R, Shang J, Cho MJ, Chalifour LE, Paudel HK. Early growth response-1-mediated down-regulation of drebrin correlates with loss of dendritic spines. J Neurochem. 2017 Jul;142(1):56-73. doi: 10.1111/jnc.14031. Epub 2017 Apr 26. PMID: 28369888.
Liu Y, Xu YF, Zhang L, Huang L, Yu P, Zhu H, Deng W, Qin C. Effective expression of Drebrin in hippocampus improves cognitive function and alleviates lesions of Alzheimer's disease in APP (swe)/PS1 (ΔE9) mice. CNS Neurosci Ther. 2017 Jul;23(7):590-604. doi: 10.1111/cns.12706. Epub 2017 Jun 8. PMID: 28597477; PMCID: PMC6492767.
Sekino Y, Koganezawa N, Mizui T, Shirao T. Role of Drebrin in Synaptic Plasticity. Adv Exp Med Biol. 2017;1006:183-201. doi: 10.1007/978-4-431-56550-5_11. PMID: 28865021.
Puspitasari A, Koganezawa N, Ishizuka Y, Kojima N, Tanaka N, Nakano T, Shirao T. X Irradiation Induces Acute Cognitive Decline via Transient Synaptic Dysfunction. Radiat Res. 2016 Apr;185(4):423-30. doi: 10.1667/RR14236.1. Epub 2016 Mar 29. PMID: 27023259.
Chimura T, Launey T, Yoshida N (2015) Calpain-Mediated Degradation of Drebrin by Excitotoxicity In vitro and In vivo. PLoS ONE 10(4): e0125119. doi:10.1371/journal.pone.0125119
Jung G, Kim EJ, Cicvaric A, Sase S, Gröger M, Höger H, Sialana FJ, Berger J, Monje FJ, Lubec G. Drebrin depletion alters neurotransmitter receptor levels in protein complexes, dendritic spine morphogenesis and memory-related synaptic plasticity in the mouse hippocampus. J Neurochem. 2015 Jul;134(2):327-39. doi: 10.1111/jnc.13119. Epub 2015 Apr 29. PMID: 25865831.
Ishizuka Y, Shimizu H, Takagi E, Kato M, Yamagata H, Mikuni M, Shirao T. Histone deacetylase mediates the decrease in drebrin cluster density induced by amyloid beta oligomers. Neurochem Int. 2014 Oct;76:114-21. doi: 10.1016/j.neuint.2014.07.005. Epub 2014 Jul 21. PMID: 25058791.
Mizui T, Sekino Y, Yamazaki H, Ishizuka Y, Takahashi H, Kojima N, Kojima M, Shirao T. Myosin II ATPase activity mediates the long-term potentiation-induced exodus of stable F-actin bound by drebrin A from dendritic spines. PLoS One. 2014 Jan 22;9(1):e85367. doi: 10.1371/journal.pone.0085367. PMID: 24465547; PMCID: PMC3899004.
Roppongi RT, Kojima N, Hanamura K, Yamazaki H, Shirao T. Selective reduction of drebrin and actin in dendritic spines of hippocampal neurons by activation of 5-HT(2A) receptors. Neurosci Lett. 2013 Jun 28;547:76-81. doi: 10.1016/j.neulet.2013.04.061. Epub 2013 May 14. PMID: 23684573.
Kojima N, Hanamura K, Yamazaki H, Ikeda T, Itohara S, Shirao T. Genetic disruption of the alternative splicing of drebrin gene impairs context-dependent fear learning in adulthood. Neuroscience. 2010 Jan 13;165(1):138-50. doi: 10.1016/j.neuroscience.2009.10.016. Epub 2009 Oct 24. PMID: 19837137.
Aoki C, Kojima N, Sabaliauskas N, Shah L, Ahmed TH, Oakford J, Ahmed T, Yamazaki H, Hanamura K, Shirao T. Drebrin a knockout eliminates the rapid form of homeostatic synaptic plasticity at excitatory synapses of intact adult cerebral cortex. J Comp Neurol. 2009 Nov 1;517(1):105-21. doi: 10.1002/cne.22137. PMID: 19711416; PMCID: PMC2839874.
Ivanov A, Esclapez M, Ferhat L. Role of drebrin A in dendritic spine plasticity and synaptic function: Implications in neurological disorders. Commun Integr Biol. 2009 May;2(3):268-70. doi: 10.4161/cib.2.3.8166. PMID: 19641748; PMCID: PMC2717538.
Lacor PN, Buniel MC, Furlow PW, Clemente AS, Velasco PT, Wood M, Viola KL, Klein WL. Abeta oligomer-induced aberrations in synapse composition, shape, and density provide a molecular basis for loss of connectivity in Alzheimer's disease. J Neurosci. 2007 Jan 24;27(4):796-807. doi: 10.1523/JNEUROSCI.3501-06.2007. PMID: 17251419; PMCID: PMC6672917.
Takahashi H, Mizui T, Shirao T. Down-regulation of drebrin A expression suppresses synaptic targeting of NMDA receptors in developing hippocampal neurones. J Neurochem. 2006 Apr;97 Suppl 1:110-5. doi: 10.1111/j.1471-4159.2005.03536.x. PMID: 16635259.
Sekino Y, Tanaka S, Hanamura K, Yamazaki H, Sasagawa Y, Xue Y, Hayashi K, Shirao T. (2006) Activation of N-methyl-D-aspartate receptor induces a shift of drebrin distribution: disappearance from dendritic spines and appearance in dendritic shafts. Mol Cell Neurosci.Mar;31(3):493-504. doi: 10.1016/j.mcn.2005.11.003. Epub 2005 Dec 20. PMID: 16368245.
Kobayashi R, Sekino Y, Shirao T, Tanaka S, Ogura T, Inada K, Saji M. Antisense knockdown of drebrin A, a dendritic spine protein, causes stronger preference, impaired pre-pulse inhibition, and an increased sensitivity to psychostimulant. Neurosci Res. 2004 Jun;49(2):205-17. doi: 10.1016/j.neures.2004.02.014. PMID: 15140563.
Aoki C, Fujisawa S, Mahadomrongkul V, Shah PJ, Nader K, Erisir A. NMDA receptor blockade in intact adult cortex increases trafficking of NR2A subunits into spines, postsynaptic densities, and axon terminals. Brain Res. 2003 Feb 14;963(1-2):139-49. doi: 10.1016/s0006-8993(02)03962-8. PMID: 12560119.
Shim KS, Lubec G. Drebrin, a dendritic spine protein, is manifold decreased in brains of patients with Alzheimer's disease and Down syndrome. Neurosci Lett. 2002 May 24;324(3):209-12. doi: 10.1016/s0304-3940(02)00210-0. PMID: 12009525.
Tomidokoro Y, Harigaya Y, Matsubara E, Ikeda M, Kawarabayashi T, Shirao T, Ishiguro K, Okamoto K, Younkin SG, Shoji M. Brain Abeta amyloidosis in APPsw mice induces accumulation of presenilin-1 and tau. J Pathol. 2001 Aug;194(4):500-6. doi: 10.1002/path.897. PMID: 11523060.
Harigaya Y, Shoji M, Shirao T, Hirai S. Disappearance of actin-binding protein, drebrin, from hippocampal synapses in Alzheimer's disease. J Neurosci Res. 1996 Jan 1;43(1):87-92. doi: 10.1002/jnr.490430111. PMID: 8838578.